C1b-C1b:N1a+*-*+O1a:C8y-C8y; C8x-C8y:*-C1b:C8y+N4x-C8y+N4x
KEGG reaction class RC02317 (atom-type changes at the reaction centre, the different atoms and the matched atoms)

[Substrate-product pairs]
Porphobilinogen / Hydroxymethylbilane

[Reactions]
4 Porphobilinogen + H2O <=> Hydroxymethylbilane + 4 Ammonia (R00084)

[Pathways]
Porphyrin metabolism (rn00860)
Metabolic pathways (rn01100)
Biosynthesis of secondary metabolites (rn01110)
Microbial metabolism in diverse environments (rn01120)
Biosynthesis of cofactors (rn01240)

[Orthologs]
hydroxymethylbilane synthase [EC:2.5.1.61] (K01749)
